Rapamycin biosynthetic gene cluster (DoBISCUIT) (part 1 of 2)

Organism: Streptomyces hygroscopicus; strain NRRL 5491

Genes, in cluster order
- orfZZ (Rapam_00010, X86780 871-1, -): putative transporter(fragment). 4.3 transport
- orfZ (Rapam_00020, X86780 2319-1150, -): hypothetical protein. 5.4 hypothetical protein
  PMID 7644502: The biosynthetic gene cluster for the polyketide immunosuppressant rapamycin. (Proc Natl Acad Sci U S A. , 1995) PMID 8635730: Organisation of the biosynthetic gene cluster for rapamycin in Streptomyces hygroscopicus: analysis of genes flanking the polyketide synthase. (Gene. , 1996) Curator's comment: [PMID: 7644502](1995) rapamycin生合成gene clusterの報告。配列解析。 ORF Z: ? --- [PMID: 8635730](1996) PKS flanking genesの配列解析。 配列DBに有意な一致なし。
- orfY rapY (Rapam_00030, X86780 2422-3036, +): putative TetR family transcriptional regulator. 4.1 transcriptional regulator
  PMID 7644502: The biosynthetic gene cluster for the polyketide immunosuppressant rapamycin. (Proc Natl Acad Sci U S A. , 1995) PMID 8635730: Organisation of the biosynthetic gene cluster for rapamycin in Streptomyces hygroscopicus: analysis of genes flanking the polyketide synthase. (Gene. , 1996) Curator's comment: [PMID: 7644502](1995) rapamycin生合成gene clusterの報告。配列解析。 ORF Y: regulators of antibiotic transport complexes? --- [PMID: 8635730](1996) 配列解析。 N末近くにDNA bindingのためのHTH motifを持つ。 ActII、TcmRと似ていると記載されているが、id24%で採用している。 Related Reference ACC P96676 PmId PMID 15944459: The TetR family of transcriptional repressors. (Microbiol Mol Biol Rev. , 2005) Curator's comment: 72nd(P96676) 31%, 4e-17 B.subtilis_ydeS Uncharacterized HTH-type transcriptional regulator ydeS REVIEW, GENE FAMILY
- orfX (Rapam_00040, X86780 3763-3056, -): putative ABC transporter ATP-binding protein. 4.3 transport
  PMID 7644502: The biosynthetic gene cluster for the polyketide immunosuppressant rapamycin. (Proc Natl Acad Sci U S A. , 1995) PMID 8635730: Organisation of the biosynthetic gene cluster for rapamycin in Streptomyces hygroscopicus: analysis of genes flanking the polyketide synthase. (Gene. , 1996) Curator's comment: [PMID: 7644502](1995) rapamycin生合成gene clusterの報告。配列解析。 ORF X: ABC-transporter --- [PMID: 8635730](1996) PKS flanking genesの配列解析。 orfV, W, Xはoperonを形成しているようで、その遺伝子産物は排出で機能するかもしれない。 ATP-dependent ABC-transporter superfamilyのタンパクに似ている。 Related Reference ACC Q58206 PmId PMID 11402022: The crystal structure of the MJ0796 ATP-binding cassette. Implications for the structural consequences of ATP hydrolysis in the active site of an ABC transporter. (J Biol Chem. , 2001) PMID 12150914: ATP binding to the motor domain from an ABC transporter drives formation of a nucleotide sandwich dimer. (Mol Cell. , 2002) Curator's comment: (Q58206) blast search to PKS Rapam_00040 6e-39 154 37.83 Methanocaldococcus jannaschii_MJ0796 Uncharacterized ABC transporter ATP-binding protein MJ0796 ABCトランスポーターのATP-binding protein。 ABCトランスポーター自体の基質は不明であるが、構造解析されている。
- orfW (Rapam_00050, X86780 5149-3770, -): hypothetical protein. 5.4 hypothetical protein
  PMID 7644502: The biosynthetic gene cluster for the polyketide immunosuppressant rapamycin. (Proc Natl Acad Sci U S A. , 1995) PMID 8635730: Organisation of the biosynthetic gene cluster for rapamycin in Streptomyces hygroscopicus: analysis of genes flanking the polyketide synthase. (Gene. , 1996) Curator's comment: [PMID: 7644502](1995) rapamycin生合成gene clusterの報告。配列解析。 ORF W: ? --- [PMID: 8635730](1996) PKS flanking genesの配列解析。 orfV, W, Xはoperonを形成しているようで、その遺伝子産物は排出で機能するかもしれない。 OrfV and OrfWは相互に相同であり(id37%)、4つのTMSsを持つ。
- orfV (Rapam_00060, X86780 6497-5184, -): hypothetical protein. 5.4 hypothetical protein
  PMID 7644502: The biosynthetic gene cluster for the polyketide immunosuppressant rapamycin. (Proc Natl Acad Sci U S A. , 1995) PMID 8635730: Organisation of the biosynthetic gene cluster for rapamycin in Streptomyces hygroscopicus: analysis of genes flanking the polyketide synthase. (Gene. , 1996) Curator's comment: [PMID: 7644502](1995) rapamycin生合成gene clusterの報告。配列解析。 ORF V: membrane transport protein? --- [PMID: 8635730](1996) PKS flanking genesの配列解析。 orfV, W, Xはoperonを形成しているようで、その遺伝子産物は排出で機能するかもしれない。 OrfV and OrfWは相互に相同であり(id37%)、4つのTMSsを持つ。
- orfR rapR (Rapam_00070, X86780 6703-7365, +): putative two-component system response regulator. 4.1 transcriptional regulator
  PMID 7644502: The biosynthetic gene cluster for the polyketide immunosuppressant rapamycin. (Proc Natl Acad Sci U S A. , 1995) PMID 8635730: Organisation of the biosynthetic gene cluster for rapamycin in Streptomyces hygroscopicus: analysis of genes flanking the polyketide synthase. (Gene. , 1996) Curator's comment: [PMID: 7644502](1995) rapamycin生合成gene clusterの報告。配列解析。 ORF R: response regulator 詳細記載なし --- [PMID: 8635730](1996) PKS flanking genesの配列解析。 orfR and orfSは翻訳共役しそう。 その遺伝子産物は細菌のtwo-component response sensor and regulator systemを構成する。 Asp51がphosphorylationのsiteだと予測される。 Related Reference ACC P0A4I2 PmId PMID 8885276: The cutRS signal transduction system of Streptomyces lividans represses the biosynthesis of the polyketide antibiotic actinorhodin. (Mol Microbiol. , 1996) Curator's comment: BLAST id53% Streptomyces lividans_cutR Transcriptional regulatory protein CutR CutRSは移行期と静止期に転写されている。 CutR, CutSの変異体では二次代謝産物であるActinorhodinの合成が促進される。 この表現型はCutRを戻すと回復する。 S. coelicolorではCutRSはActinorhodinの合成を抑制する働きがある。
- orfS rapS (Rapam_00080, X86780 7356-8555, +): putative two-component system histidine kinase. 5.1 general function
  PMID 7644502: The biosynthetic gene cluster for the polyketide immunosuppressant rapamycin. (Proc Natl Acad Sci U S A. , 1995) PMID 8635730: Organisation of the biosynthetic gene cluster for rapamycin in Streptomyces hygroscopicus: analysis of genes flanking the polyketide synthase. (Gene. , 1996) Curator's comment: [PMID: 7644502](1995) rapamycin生合成gene clusterの報告。配列解析。 ORF S: sensory protein kinase --- [PMID: 8635730](1996) PKS flanking genesの配列解析。 orfR and orfSは翻訳共役しそう。 その遺伝子産物は細菌のtwo-component response sensor and regulator systemを構成する。 His194がautophosphorylationのsiteだと予測される。 Related Reference ACC P0A4I8 PmId PMID 8885276: The cutRS signal transduction system of Streptomyces lividans represses the biosynthesis of the polyketide antibiotic actinorhodin. (Mol Microbiol. , 1996) Curator's comment: 51st(P0A4I8) 43%, 3e-46 Streptomyces lividans_cutS Sensor protein cutS(EC 2.7.13.3) CutRSは移行期と静止期に転写されている。 CutR, CutSの変異体では二次代謝産物であるActinorhodinの合成が促進される。 この表現型はCutRを戻すと回復する。 S. coelicolorではCutRSはActinorhodinの合成を抑制する働きがある。
- orfU (Rapam_00090, X86780 9332-8730, -): hypothetical protein. 5.4 hypothetical protein
  PMID 7644502: The biosynthetic gene cluster for the polyketide immunosuppressant rapamycin. (Proc Natl Acad Sci U S A. , 1995) PMID 8635730: Organisation of the biosynthetic gene cluster for rapamycin in Streptomyces hygroscopicus: analysis of genes flanking the polyketide synthase. (Gene. , 1996) Curator's comment: [PMID: 7644502](1995) rapamycin生合成gene clusterの報告。配列解析。 ORF U: ? --- [PMID: 8635730](1996) PKS flanking genesの配列解析。
- rapT (Rapam_00100, X86780 10131-9337, -): putative oxidoreductase. 5.1 general function
  PMID 7644502: The biosynthetic gene cluster for the polyketide immunosuppressant rapamycin. (Proc Natl Acad Sci U S A. , 1995) PMID 8635730: Organisation of the biosynthetic gene cluster for rapamycin in Streptomyces hygroscopicus: analysis of genes flanking the polyketide synthase. (Gene. , 1996) Curator's comment: [PMID: 7644502](1995) rapamycin生合成gene clusterの報告。配列解析。 RapT: ketoreductase/dehydrogenase rapTはPKSをコードするrapBのすぐ下流に並んでいて、aromatic PKSsやfatty acid synthasesに見られるketoreductasesに明らかな配列類似を持つ酵素をコードする。 --- [PMID: 8635730](1996) PKS flanking genesの配列解析。 graやmonのようなtype II PKSのbeta-ketoacyl-ACP ketoreductasesに似ている。 dihydroxycyclohexane carboxylic acid starter unitの合成に関連するかもしれない(他論文からの引用)。 Related Reference ACC P0AEK2 PmId PMID 1556094: The gene encoding Escherichia coli acyl carrier protein lies within a cluster of fatty acid biosynthetic genes. (J Biol Chem. , 1992) PMID 11669613: Structure of beta-ketoacyl-[acyl carrier protein] reductase from Escherichia coli: negative cooperativity and its structural basis. (Biochemistry. , 2001) Curator's comment: 254th(P0AEK2) 31%, 4e-27 E.coli_fabG 3-oxoacyl-[acyl-carrier-protein] reductase(EC 1.1.1.100) (3R)-3-hydroxyacyl-[acyl-carrier-protein] + NADP+ = 3-oxoacyl-[acyl-carrier-protein] + NADPH. -- [PMID: 1556094](1992) acpP-fabD のクローニングとシークエンス, cotranscriprion確認。 -- [PMID: 11669613](2001) FabGの結晶構造解析。 FabGはNADPHのnegative cooperative bindingを示す。この効果はACPの存在によって拡大される。
- rapB (Rapam_00110, X86780 41245-10574, -): polyketide synthase. 1.1 PKS
  modules and substrates: 5 malonyl-CoA; 6 methylmalonyl-CoA; 7 methylmalonyl-CoA; 8 malonyl-CoA; 9 malonyl-CoA; 10 methylmalonyl-CoA
  domain order (lower case is inactive): KS - AT - dh - KR - ACP - KS - AT - dh - kr - ACP - KS - AT - DH - ER - KR - ACP - KS - AT - DH - KR - ACP - KS - AT - DH - KR - ACP - KS - AT - DH - KR - ACP
  PMID 7644502: The biosynthetic gene cluster for the polyketide immunosuppressant rapamycin. (Proc Natl Acad Sci U S A. , 1995) PMID 8635756: Organization of the biosynthetic gene cluster for rapamycin in Streptomyces hygroscopicus: analysis of the enzymatic domains in the modular polyketide synthase. (Gene. , 1996) PMID 27246853: Protein-Protein Interactions, Not Substrate Recognition, Dominate the Turnover of Chimeric Assembly Line Polyketide Synthases. (J Biol Chem. , 2016) Curator's comment: [PMID: 7644502](1995) rapamycin生合成gene clusterの報告。配列解析。 rapB→Raps2: PKS module 5-10 --- [PMID: 8635756](1996) PKS domainsの配列解析。 --- [PMID: 27246853](2016) キメラPKS作成において、rapamycin PKSのmodule 4, 6を使用している。
- rapA (Rapam_00120, X86780 66933-41242, -): polyketide synthase. 1.1 PKS
  modules and substrates: 0; 1 methylmalonyl-CoA; 2 malonyl-CoA; 3 methylmalonyl-CoA; 4 methylmalonyl-CoA
  domain order (lower case is inactive): A - ER - kr - PCP - KS - AT - DH - ER - KR - ACP - KS - AT - dh - KR - ACP - KS - AT - dh - er - kr - ACP - KS - AT - DH - KR - ACP
  PMID 7644502: The biosynthetic gene cluster for the polyketide immunosuppressant rapamycin. (Proc Natl Acad Sci U S A. , 1995) PMID 8635756: Organization of the biosynthetic gene cluster for rapamycin in Streptomyces hygroscopicus: analysis of the enzymatic domains in the modular polyketide synthase. (Gene. , 1996) PMID 24923585: Modification of rifamycin polyketide backbone leads to improved drug activity against rifampicin-resistant Mycobacterium tuberculosis. (J Biol Chem. , 2014) PMID 27246853: Protein-Protein Interactions, Not Substrate Recognition, Dominate the Turnover of Chimeric Assembly Line Polyketide Synthases. (J Biol Chem. , 2016) Curator's comment: [PMID: 7644502](1995) rapamycin生合成gene clusterの報告。配列解析。 rapA→Raps1: PKS Loading domain, module 1-4 --- [PMID: 8635756](1996) PKS domainsの配列解析。 --- [PMID: 24923585](2014) rifamycin PKSのmodule 6のAT domainを rapamycin PKSのmodule 2のATで置換したA. mediterranei S699 mutants(rifAT6::rapAT2)は、24-desmethylrifamycin B と 24-desmethylrifamycin SVを産生した。 こうして得られた24-desmethylrifamycin Bを変換して得た24-desmethylrifampicinは、rifampicin耐性M. tuberculosis株に対して優秀な抗菌活性を示した。 --- [PMID: 27246853](2016) キメラPKS作成において、rapamycin PKSのmodule 4, 6を使用している。 Related Reference PmId PMID 11241621: Origin and True Nature of the Starter Unit for the Rapamycin Polyketide Synthase We thank Dr. Bradley S. Moore for help with the deuterium NMR experiments. This work was supported by grants from The Wellcome Trust (to J.S. and P.F.L.) and from the NIH (AI20264 to H.G.F.).
- rapP (Rapam_00130, X86780 67319-71944, +): non-ribosomal peptide synthetase. 1.2 NRPS
  modules and substrates: 15 L-pipecolate; 16
  domain order (lower case is inactive): C - A - PCP - C
  PMID 7644502: The biosynthetic gene cluster for the polyketide immunosuppressant rapamycin. (Proc Natl Acad Sci U S A. , 1995) PMID 8635730: Organisation of the biosynthetic gene cluster for rapamycin in Streptomyces hygroscopicus: analysis of genes flanking the polyketide synthase. (Gene. , 1996) PMID 9266694: The pipecolate-incorporating enzyme for the biosynthesis of the immunosuppressant rapamycin--nucleotide sequence analysis, disruption and heterologous expression of rapP from Streptomyces hygroscopicus. (Eur J Biochem. , 1997) Curator's comment: [PMID: 7644502](1995) rapamycin生合成gene clusterの報告。配列解析。 RapP: pipecolate incorporating enzyme --- [PMID: 8635730](1996) PKS flanking genesの配列解析。 --- [PMID: 9266694](1997) putative pipecolate-incorporating enzymeをコードするrapPを同定、配列解析。 rapP破壊mutantでrapamycin非産生。 rapPをE.coli, S.coelicolorで発現、精製。 recombinant RapPの翻訳後修飾を確認。 Related Reference ACC Q9KID8 NITE Asco_00160 PmId PMID 15835888: Elucidating the substrate specificity and condensation domain activity of FkbP, the FK520 pipecolate-incorporating enzyme. (Biochemistry. , 2005) Curator's comment: 2nd(Q9KID8)[Asco_00160] 59%, 0.0 Streptomyces hygroscopicus subsp. ascomyceticus_fkbP FkbP FkbPは4つのdomainのNRPS。 AA挿入の後、鎖を環化するのにもおそらく役立つ。 recombinant FkbPの発現と精製。FkbPはvirtoでphosphopantetheinylateされていたことを示し、そのPCP domainはL-pipecolic acidと共にうまくロードされた。 Site-directed mutagenesisで、N末adenylation domainがtransfer reactionを触媒することを確認。 FkbPのadenylation domainはpipecolate取り込みのための一次選択フィルターである。
- rapC (Rapam_00140, X86780 71949-90731, +): polyketide synthase. 1.1 PKS
  modules and substrates: 11 malonyl-CoA; 12 malonyl-CoA; 13 methylmalonyl-CoA; 14 malonyl-CoA
  domain order (lower case is inactive): KS - AT - dh - KR - ACP - KS - AT - dh - KR - ACP - KS - AT - DH - ER - KR - ACP - KS - AT - ACP
  PMID 7644502: The biosynthetic gene cluster for the polyketide immunosuppressant rapamycin. (Proc Natl Acad Sci U S A. , 1995) PMID 8635756: Organization of the biosynthetic gene cluster for rapamycin in Streptomyces hygroscopicus: analysis of the enzymatic domains in the modular polyketide synthase. (Gene. , 1996) Curator's comment: [PMID: 7644502](1995) rapamycin生合成gene clusterの報告。配列解析。 rapC→Raps3: PKS module 11-14 --- [PMID: 8635756](1996) PKS domainsの配列解析。
- rapQ (Rapam_00150, X86780 90798-91433, +): C-27 O-methyltransferase. 3.2 modification methylation; EC 2.1.1.-
  PMID 7644502: The biosynthetic gene cluster for the polyketide immunosuppressant rapamycin. (Proc Natl Acad Sci U S A. , 1995) PMID 8635730: Organisation of the biosynthetic gene cluster for rapamycin in Streptomyces hygroscopicus: analysis of genes flanking the polyketide synthase. (Gene. , 1996) PMID 11372782: Deletion of rapQONML from the rapamycin gene cluster of Streptomyces hygroscopicus gives production of the 16-O-desmethyl-27-desmethoxy analog. (J Antibiot (Tokyo). , 2001) PMID 16990929: Rapamycin biosynthesis: Elucidation of gene product function. (Org Biomol Chem. , 2006) Curator's comment: [PMID: 7644502](1995) rapamycin生合成gene clusterの報告。配列解析。 RapQ: methyltransferase --- [PMID: 8635730](1996) PKS flanking genesの配列解析。 three potential SAM-dependent O-methyltransferases (MTases), RapI, RapM and RapQ. これらはmacrocycleの後期修飾に関与している可能性がある。 --- [PMID: 11372782](2001) rapQONMLのdeletion mutantはpipecolateを添加すると、rapamycinの代わりにanalog 16-O-desmethyl-27-desmethoxyrapamycinを産生した。これは、rapNによってコードされるP450 hydroxylaseがC-27に特異的で、rapQとrapM によってコードされるO-methyltransferasesがC-16 and C-27でのhydroxyl基をメチル化することを示す。 -- [PMID: 16990929](2006) rapKIJMNOQL deletion mutant S.hygroscopicus MG2-10をrapJNOQLで相補して、starterとしてcyclohexanecarboxylic acidを与えると、C-27にmethoxy基のある化合物を産生。 rapKが単独でS.lividans TK24に発現されても、C-27 OH基が形成されないので、pre-rapamycin(未修飾aglycon)は修飾されなかった。 他の遺伝子組み合わせでの相補実験結果もふまえ、RapQはC-27 OH基に特異的なO-methylationを担うと言える。